A KEGG ortholog group

[Reactions catalysed]
- dCMP + H2O <=> dUMP + Ammonia (R01663)

[Pathways]
- Pyrimidine metabolism (map00240)
- Metabolic pathways (map01100)
- Nucleotide metabolism (map01232)

[Functional classification]
- KEGG Orthology (KO) > Brite Hierarchies > Protein families: signaling and cellular processes > Secretion system
- Enzymes > 3. Hydrolases > 3.5  Acting on carbon-nitrogen bonds, other than peptide bonds > 3.5.4  In cyclic amidines > 3.5.4.12  this ortholog
- Secretion system > Type II secretion system > Competence-related DNA transformation transporter (DNA-T) core components

This ortholog is dCMP deaminase.
KEGG ortholog K01493
Symbol: comEB
EC: 3.5.4.12

[Genes in model organisms]
- Homo sapiens (human): DCTD
- Mus musculus (house mouse): Dctd
- Drosophila melanogaster (fruit fly): CG6951
- Caenorhabditis elegans (nematode): ZK643.2
- Saccharomyces cerevisiae (budding yeast): DCD1
- Arabidopsis thaliana (thale cress): AT3G48540
- Bacillus subtilis subsp. subtilis 168: comEB
- Rattus norvegicus (rat): Dctd
- Danio rerio (zebrafish): dctd
- Schizosaccharomyces pombe (fission yeast): dcd1
- Oryza sativa japonica (Japanese rice): 4326895

[Cross-references]
- COG: COG2131
- GO: 0004132

[References]
- Weiner KX et al. Primary structure of human deoxycytidylate deaminase and overexpression of its functional protein in Escherichia coli. J Biol Chem 268:12983-9 (1993) PMID:7685356
